Tob1 (MGI:MGI:1349721)
Organism: Mus musculus
Type: Gene Ontology causal activity model

Annotated activities:
- Tob1 has SMAD binding [PMID 11163184]
- Tob1 acts causally upstream of or within regulation of SMAD protein signal transduction [PMID 11163184]
- Tob1 acts causally upstream of or within negative regulation of BMP signaling pathway [PMID 11163184]
- Tob1 acts causally upstream of or within negative regulation of osteoblast differentiation [PMID 11163184]
- Tob1 has protein binding; input Smad5 [PMID 11163184]
- Tob1 has protein binding; input Smad1 [PMID 11163184]
- Tob1 has protein binding; input Smad9 [PMID 11163184]
- Tob1 has protein binding; input Smad4 [PMID 11163184]
- Tob1 has transcription corepressor activity [PMID 11163184]
Other statements:
- Tob1 (located in cytoplasm) [PMID 11163184]